Pathway: protein lipoylation via endogenous pathway
Organism: Natronomonas pharaonis (strain ATCC 35678 / DSM 2160 / CIP 103997 / JCM 8858 / NBRC 14720 / NCIMB 2260 / Gabara) (Halobacterium pharaonis)

Class: Protein modification

Sub-pathway: protein N(6)-(lipoyl)lysine from octanoyl-[acyl-carrier-protein]
Step 2 of 2: Lipoyl synthase, gene lipA (NP_0562A), UniProt Q3IU11, EC 2.8.1.8
  [[Fe-S] cluster scaffold protein carrying a second [4Fe-4S](2+) cluster] + N(6)-octanoyl-L-lysyl-[protein] + 2 oxidized [2Fe-2S]-[ferredoxin] + 2 S-adenosyl-L-methionine + 4 H(+) = [[Fe-S] cluster scaffold protein] + N(6)-[(R)-dihydrolipoyl]-L-lysyl-[protein] + 4 Fe(3+) + 2 hydrogen sulfide + 2 5'-deoxyadenosine + 2 L-methionine + 2 reduced [2Fe-2S]-[ferredoxin] [RHEA:16585]
  Cofactors: [4Fe-4S] cluster
  Location: Cytoplasm
  Function: Catalyzes the radical-mediated insertion of two sulfur atoms into the C-6 and C-8 positions of the octanoyl moiety bound to the lipoyl domains of lipoate-dependent enzymes, thereby converting the octanoylated domains into lipoylated derivatives.
  Evidence for the pathway: by sequence model
